Reconstructed metabolism of Vis6 based on gene annotations of the sorted Vis6 MAGs
A pipeline for targeted metagenomics of environmental bacteria. Anissa Grieb, et al. Microbiome. 2020;8:21. PMC7024552, F6

Reconstructed metabolism of Vis6 based on gene annotations of the sorted Vis6 MAGs. Genes for TCA cycle, respiratory chain, fatty acid metabolism, peptide degradation, polysaccharide uptake, and diverse transporters were annotated. MFS = major facilitator superfamily, Sus = starch utilization system, PPP = pentose phosphate pathway

Text mining of the figure suggests these Homo sapiens genes: C6, NDUFB3, TNFAIP1, MUC7, MCOLN1, OMA1, WDTC1, DNAH8, ABCB6
